N(7)-methylguanine-tRNA biosynthesis in Myxococcus xanthus (strain DK1622)

Class: tRNA modification

Member: tRNA (guanine-N(7)-)-methyltransferase, gene trmB (MXAN_5790), UniProt Q1D096, EC 2.1.1.33
  guanosine(46) in tRNA + S-adenosyl-L-methionine = N(7)-methylguanosine(46) in tRNA + S-adenosyl-L-homocysteine [RHEA:42708]
  Evidence for the pathway: by sequence model
